Pathway figure: Nerve growth factor (NGF) signaling cascade
Paper: Nerve Growth Factor and Pathogenesis of Leprosy: Review and Update. Tinara Leila de Souza Aarão, et al. Front Immunol. 2018;9:939. PMC5949531, Figure 2
Text mining of the figure suggests these Homo sapiens genes: CRK, RHOA, NGF, TRAF6, SHE

Caption: Nerve growth factor (NGF) signaling cascade. NGF is produced during development and into maturity by immune and nerve cells as well as peripheral effector cells, such as keratinocytes, melanocytes, and fibroblasts. NGF exhibits high affinity to receptor TrkA and low affinity to receptor p75. The binding of NGF through receptor TrkA induces autophosphorylation of TrkA receptor and activation of P13K/Akt pathway leading to neuronal differentiation, survival, and neurite. NGF binding to receptor p75 activate c-Jun kinase (JNK) and NF-κB pathways resulting in neuronal apoptosis and survival respectively.
